Oas1a (MGI:MGI:2180860)
Organism: Mus musculus
Type: Gene Ontology causal activity model

Annotated activities:
- Oas1a has 2'-5'-oligoadenylate synthetase activity [PMID 15899864]
- Oas1a has double-stranded RNA binding [PMID 15899864]
- Oas1a acts causally upstream of or within negative regulation of viral process [PMID 2171206]
- Oas1a has protein binding; input Oas1d [PMID 15899864]